# Cytochrome P450 1B1 (gene CYP1B1, UniProt A9CSS1, BMDBP01568)

Organism: Bos taurus
Type: enzyme
General function: Involved in electron carrier activity

## Associated metabolites
Heme